Pathway figure: Regulation of the G2/M transition in the yeast cell cycle
Paper: Control analysis of the eukaryotic cell cycle using gene copy-number series in yeast tetraploids. Annette A Alcasabas, et al. BMC Genomics. 2013;14:744-744. PMC3826841, F1
Candidate Homo sapiens genes, from OCR of the figure and alias matching: HP, CIB1, CIB2

Caption: Regulation of the G2/M transition in the yeast cell cycle. Diagram of the eight gene products which form the checkpoint module linking the osmotic stress response (through the Hog1 MAP kinase) and the cell wall integrity pathway (through the Slt2 MAP kinase) to the regulation of the cell cycle G2 to mitosis transition.
